Caption: Dysregulated metabolites and their associated pathway. A hypothetical-systems view of the responses to SARS-CoV-2 infection. Blue cycle and arrow, downregulated metabolites; Red cycle and arrow, upregulated metabolites; Grey font and arrow, known pathway and reported clinical manifestation; Green font, known enzymes. (For interpretation of the references to color in this figure legend, the reader is referred to the Web version of this article.)
Paper: Carboxylic submetabolome-driven signature characterization of COVID-19 asymptomatic infection. Jing Xu, et al. Talanta. 2022 Mar 1;239:123086-123086. PMC8632795, F6
Pathway figure: Carboxylic submetabolome-driven signature characterization of COVID-19 asymptomatic infection
